Chlormadinone Acetate
Cricetinae, Comparative Toxicogenomics Database, MeSH D002715

Chlormadinone Acetate results in increased expression of mRNA:
- DDIT3 (PMID 12730611)
